Organism: Mus musculus

Ligands in cell-cell communication lists:
- A0A0R4J1N5: listed by OmniPath ligrecextra; stimulation; PMID 11706020, 23331499, 17208301, 12974481, 30111632, 11564763
- Il19 (Interleukin-19): listed by OmniPath ligrecextra; stimulation; PMID 22802649, 14580208, 17208301, 23331499, 12974481, 11564763
- Il20 (Interleukin-20): listed by OmniPath ligrecextra; stimulation; PMID 14580208, 22232181, 12974481, 11163236, 22802649, 12351624, 17208301, 23331499

Receptor: E9Q9A6